Data on one enzyme class from the literature (BRENDA)

Petric, S.; Hakki, T.; Bernhardt, R.; Zigon, D.; Cresnar, B. Discovery of a steroid 11alpha-hydroxylase from Rhizopus oryzae and its biotechnological application (2010), J. Biotechnol., 150, 428-437.
Organisms: Rhizopus arrhizus, Rhizopus arrhizus RA 99-880
Natural substrates and products: 11-deoxycorticosterone + AH2 + O2 -> ? + A + H2O [Rhizopus arrhizus, Rhizopus arrhizus RA 99-880]; 11-deoxycortisol + AH2 + O2 -> ? + A + H2O [Rhizopus arrhizus, Rhizopus arrhizus RA 99-880]; progesterone + AH2 + O2 -> 11alpha-hydroxyprogesterone + A + H2O [Rhizopus arrhizus, Rhizopus arrhizus RA 99-880]; testosterone + AH2 + O2 -> 11alpha-hydroxytestosterone + A + H2O [Rhizopus arrhizus, Rhizopus arrhizus RA 99-880]
Substrates and products: hydroxylations take place predominantly at 11alpha and 6beta positions of the steroid ring system [Rhizopus arrhizus, Rhizopus arrhizus RA 99-880]
Expression: up-regulated (CYP509C12 expression is induced by progesterone) [Rhizopus arrhizus]
Variants: gene CYP509C12, production of a recombinant Pichia pastoris engieered to coexpress gene CYP509C12, ecoding the enzyme with the NAD(P)H-dependent reductase also from Rhizopus oryzae, to improve electron transfer to CYP509C12 and thus increases the production of 11-hydroxyprogesterone by 7fold. The engineered strain displays total bioconversion of progesterone into 11alpha-hydroxyprogesterone and small amounts of 6beta-hydroxyprogesterone and is useful for biotechnologic applications [Rhizopus arrhizus]
Cloning: gene CYP509C12, cloning from a cDNA library, DNA and amino acid sequence determination and analysis, phylogenetic analysis, and recombinant expression in Pichia pastoris, coexpression with NAD(P)H-dependent reductase also from Rhizopus oryzae, which improves electron transfer to CYP509C12 and thus increases the production of 11-hydroxyprogesterone by 7fold. The engineered strain displays total bioconversion of progesterone into 11alpha-hydroxyprogesterone and small amounts of 6beta-hydroxyprogesterone [Rhizopus arrhizus]

Enzyme: EC 1.14.14.197.
Petric 2010, Protein: gene CYP509C12 [Rhizopus arrhizus, Rhizopus arrhizus RA 99-880]